Target: MRPL35
Organism: Homo sapiens
Identifier: Q9NZE8
Protein name: Large ribosomal subunit protein bL35m

Regulation collected from pathway and interaction resources:
- E2F4 (Transcription factor E2F4) regulates transcription of MRPL35 [HTRIdb; PMID 17531812]
- Binding partners, no direction known: APP [HINT, InnateDB; PMID 21244100, 21832049]

Intercellular roles and location: intracellular